Caption: Schematic illustration of the main intracellular and extracellular metabolic variations detected during the osteoinduction of hAMSCs. Metabolites indicated in bold correspond to those detected by NMR. Metabolites that fluctuate over time show a schematic scale underneath (in white background for lipid and polar extracts (LE and PE, respectively), and in black background for media samples (M), where unchanged, increased, and decreased levels are shown in yellow, red, and blue circles, respectively. It should be noted that information on polar extracts refers to previously reported data []. Arrows crossing the cell membrane represent metabolites exchanged between intra- and extracellular environments. Abbreviations: 3-letter code used for amino acids; 1-MG, 1-monoacylgliceride; 3-HBA, 3-hydroxybutyrate; 3-HIBA, 3-hydroxyisobutyrate; β-GP, β-glycerophosphate; AA, arachidonic acid; ALA, linolenic acid; BCAA, branched chain amino acids; CDPCho, Cytidine diphosphocholine; CDPEtn, cytidine diphosphoethanolamine; Cer, ceramide; CoA, coenzyme A; DGs, diacylglicerides; DHA, docosahexaenoic acid; DHAP, dihydroxyacetone phosphate; EChol, esterified cholesterol; EPA, eicosapentaenoic acid; FA-CoA, fatty acyl coenzyme A; FAs, fatty acids; FChol, free cholesterol; FFAs, free fatty acids; Glycerol-3-P, glycerol-3-phosphate; GPC, glycerophosphocholine; GSH, glutathione (reduced); LA, linoleic acid; LysoPA, lysophosphatidic acid; MUFAs, monounsaturated fatty acids; PA, phosphatidic acid; PC, phosphocholine; PEtn, phosphoethanolamine; PPP, pentose phosphate pathway; PtdCho, phosphatidylcholine; PtdEtn, phosphatidylethanolamine; PUFAs, polyunsaturated fatty acids; SFA, saturated fatty acis; SM, sphingomyelin; TCA, tricarboxylic acid; TGs, triacylglyceride; and UFA, unsaturated fatty acids. Some elements were adapted from Servier Medical Art and licensed under a Creative Commons Attribution 3.0 Unported (CC BY 3.0) license.
Paper: Endo- and Exometabolome Crosstalk in Mesenchymal Stem Cells Undergoing Osteogenic Differentiation. Daniela S. C. Bispo, et al. Cells. 2022 Apr;11(8):1257. PMC9024772, F7
Pathway figure: Endo- and Exometabolome Crosstalk in Mesenchymal Stem Cells Undergoing Osteogenic Differentiation
